Reaction: H+ + NADPH + O2 + Calcidiol <-> H2O + NADP+ + Secalciferol (SABIO-RK)

Gallus gallus: vitamin D3 24-hydroxylase (EC 1.14.15.16), cP450cc24 (O73684). Source: Solubilization and reconstitution of chick renal mitochondrial 25-hydroxyvitamin D3 24-hydroxylase (PMID 3718974).
  - O2 + NADPH + H+ + Calcidiol => NADP+ + H2O + Secalciferol; tissue kidney; rate law Michaelis-Menten; pH 7.4, 37 °C; concentration(NADPH) 0.0005 M, concentration(unknown compound) 1 mg/ml, Km(Calcidiol) 6.7e-07 M
Rattus norvegicus: vitamin D3 24-hydroxylase (EC 1.14.15.16). Source: 25-Hydroxyvitamin D3-24-hydroxylase in rat kidney mitochondria (PMID 6600452).
  - H+ + O2 + NADPH + Calcidiol => H2O + Secalciferol + NADP+; tissue kidney; pH 7.4, 25 °C; concentration(Calcidiol) 0 to 0.005 mg/ml, concentration(unknown compound) 9.8 mg/ml, Km(Calcidiol) 4.2e-07 M
  - Calcidiol + NADPH + H+ + O2 => H2O + Secalciferol + NADP+; tissue kidney; inhibited by Metyrapone; concentration(Metyrapone) 0 to 0.01 M, concentration(Calcidiol) 0.005 mg/ml, IC50(Metyrapone) 0.0025 M, concentration(Enzyme) 9 mg/ml
Rattus norvegicus: vitamin D3 24-hydroxylase (EC 1.14.15.16), Cyp24a1 (Q09128). Source: Isolation and characterization of a cytochrome P-450 from rat kidney mitochondria that catalyzes the 24-hydroxylation of 25-hydroxyvitamin D3 (PMID 2026586).
  - O2 + Calcidiol + NADPH + H+ => Secalciferol + NADP+ + H2O; tissue kidney; rate law Michaelis-Menten; pH 7.7, 37 °C; concentration(NADPH) 0.001 M, concentration(Calcidiol) 1e-06 to 2e-05 M, kcat 0.3667 s^-1, Km(Calcidiol) 2.8e-06 M, concentration(unknown compound) 4e-09 to 1e-07 M
  - H+ + O2 + Calcidiol + NADPH => H2O + Secalciferol + NADP+; tissue kidney; inhibited by 1alpha-Hydroxyvitamin D3; rate law Competitive inhibition; pH 7.7, 37 °C; Ki(1alpha-Hydroxyvitamin D3) 2.7e-07 M, concentration(1alpha-Hydroxyvitamin D3) 0 to 1e-06 M, concentration(unknown compound) 4.8e-09 M, concentration(NADPH) 0.001 M, concentration(Calcidiol) 1e-06 to 2e-05 M
  - Calcidiol + O2 + H+ + NADPH => H2O + NADP+ + Secalciferol; tissue kidney; rate law Michaelis-Menten; pH 7.7, 37 °C; kcat 0.3283 s^-1, concentration(Calcidiol) 2e-05 M, concentration(unknown compound) 4.8e-09 M, concentration(NADPH) 0.001 M
  - O2 + NADPH + H+ + Calcidiol => NADP+ + Secalciferol + H2O; tissue kidney; activated by Dilauroylglyceryl-3-phosphorylcholine; rate law Michaelis-Menten; pH 7.7, 37 °C; concentration(Calcidiol) 2e-05 M, concentration(unknown compound) 4.8e-09 M, kcat 0.525 s^-1, concentration(Dilauroylglyceryl-3-phosphorylcholine) 0.02 mg/ml, concentration(NADPH) 0.001 M
Rattus norvegicus: vitamin D3 24-hydroxylase (EC 1.14.15.16), Cyp24a1 (Q09128). Source: Kinetic behavior of 25-hydroxyvitamin D-1-hydroxylase and -24-hydroxylase in rat kidney mitochondria (PMID 500724).
  - H+ + O2 + NADPH + Calcidiol => H2O + Secalciferol + NADP+; tissue kidney; pH 7.4, 25 °C; Km(Calcidiol) 3.75e-07 ± 1.6e-08 M, concentration(Calcidiol) 5e-08 to 2.5e-06 M